Organism: Homo sapiens
Source: CORUM
Cell line: YT cells; peripheral blood mononuclear cells; COS cells
Purification: coimmunoprecipitation; cross-linking study
Reference: PMID 8026467

Subunits (3):
- IL15 (interleukin 15): Interleukin-15
- IL2RG (interleukin 2 receptor subunit gamma): Cytokine receptor common subunit gamma
- IL2RB (interleukin 2 receptor subunit beta): Interleukin-2 receptor subunit beta

Complex: IL-15 receptor-IL-15 complex, intermediate affinity
IL-15, like IL-2, can induce the dimerization of soluble beta and gamma IL-2receptor subunits (PMID: 8026467). IL-15-dependent, but IL-15Ralpha-independent signaling via the IL-2Rbeta/gamma dimeric complex is sufficient for the induction of IFNgamma from sources other than NK/NKT cells to control bacterial pathogens (PMID: 34956227). IL-15R alpha did not co-precipitate with the IL-2R beta/gamma c complex (PMID: 8568232). The IL-15-IL-15Ralpha complex is trans-presented to neighboring responder cells that express the IL-2beta/gamma receptor complex to initiate signaling via IL-15 (PMID: 19818367, 34956227)
Synonyms: IL2RB-IL2RG-IL15 complex, intermediate affinity; IL-2Rbeta/gamma receptor-IL-15 complex; Interleukin-2Rbeta/gamma receptor-interleukin-15 complex; IL-2Rbeta/gamma-IL-15 complex, IL-15-stimulated; IL2Rbeta/gamma complex; IL-15-IL-2Rbeta/gamma complex
Functions: immune response; cytokine-mediated signaling pathway; regulation of defense response; type II interferon production; regulation of type II interferon production; interleukin-15-mediated signaling pathway; interleukin-15 receptor activity; regulation of T cell proliferation; response to interleukin-15; regulation of defense response to bacterium
Disease: The IL-2R gamma subunit is found to be defective in X-linked severe combined immunodeficiency in humans. (PMID: 8026467)
Drugs: Denileukin diftitox is a recombinant fusion protein of IL-2 combined with a diphtheria toxin fragment that targets the IL-2 receptor alpha chain (CD25; IL2RA) on malignant T cells (PMID: 21188096; 11707860; 28803489). Binding of denileukin diftitox to IL2RB and IL2RG is only indirect.
